A Single Cell Mathematical Model of the Ion Currents Underlying Sinoatrial Node Pacemaker Activity (CellML model, repository OmkarAthavale/SMC_tension_strip)

Publication: PMID 8869126

This CellML model runs in COR and OpenCell to recreate the published results. The units have been checked and they are consistent.
ABSTRACT: The ionic currents underlying autorhythmicity of the mammalian sinoatrial node and their wider contribution to each phase of the action potential have been investigated in this study using a new single cell mathematical model. The new model provides a review and update of existing formulations of sinoatrial node membrane currents, derived from a wide range of electrophysiological data available in the literature. Simulations of spontaneous activity suggest that the dominant mechanism underlying pacemaker depolarisation is the inward background Na+ current, ib,Na. In contrast to previous models, the decay of the delayed rectifying K+ current, iK, was insignificant during this phase. Despite the presence of a pseudo-outward background current throughout the pacemaker range of potentials (Na-K pump+leak currents), the hyperpolarisation-activated current i(f) was not essential to pacemaker activity. A closer inspection of the current-voltage characteristics of the model revealed that the "instantaneous" time-independent current was inward for holding potentials in the pacemaker range, which rapidly became outward within 2 ms due to the inactivation of the L-type Ca2+ current, iCa,L. This suggests that reports in the literature in which the net background current is outward throughout the pacemaker range of potentials may be exaggerated. The magnitudes of the action potential overshoot and the maximum diastolic potential were determined largely by the reversal potentials of iCa,L and iK respectively. The action potential was sustained by the incomplete deactivation of iCa,L and the Na-Ca exchanger, iNaCa. Despite the incorporation of "square-root" activation by [K]o of all K+ currents, the model was unable to correctly simulate the response to elevated [K]o.
The original paper reference is cited below:
Ion Currents Underlying Sinoatrial Node Pacemaker Activity: A New Single Cell Mathematical Model, Socrates Dokos, Branko Celler, and Nigel Lovell, 1996, Theoretical Journal of Biology , 181, 245-272. PubMed ID: 8869126

Component Membrane
  values: V_m = -70.5156 voltage units, C_m = 26 capacitance units, I_stim = 0 current units, Cor = 1
  d(V_m)/dtime = (-Cor) * (I_Na + I_Ca + I_BK - I_stim) / C_m
Component d_Na
  values: tau_d_Na = 10.26 time units, d_Na = 0
  d_inf_Na = 1 / (1 + exp((V_m + 7) / (-5)))
  d(d_Na)/dtime = Cor * (d_inf_Na - d_Na) / tau_d_Na
Component f_Na
  values: tau_f_Na = 112.82 time units, f_Na = 0.9997
  f_inf_Na = 1 / (1 + exp((V_m + 37.4) / 4))
  d(f_Na)/dtime = Cor * (f_inf_Na - f_Na) / tau_f_Na
Component i_Na
  values: E_Na = 80 voltage units, G_Na = 28 conductance units
  I_Na = G_Na * f_Na * d_Na * (V_m - E_Na)
Component d_BK
  d_BK = 1 / (1 + exp(V_m / (-17) - 2 * ln(Ca_c / 0.001)))
Component i_BK
  values: E_K = -72 voltage units, G_max_BK = 1.2 conductance units
  I_BK = G_max_BK * d_BK * (V_m - E_K)
Component i_Ca
  values: E_Ca = -20 voltage units, G_MCa = 4 conductance units, q = 4, k_Ca = 0.94 millimolar
  G_Ca = G_MCa * Ca_c^q / (k_Ca^q + Ca_c^q)
  I_Ca = G_Ca * (V_m - E_Ca)
Component intracellular_Ca
  values: Ca_c = 0.2886 millimolar, Ca_s = 2.0014 millimolar, IP_3 = 0.3791 millimolar, V_0 = 0.00011 millimolar per time units, V_1 = 0.00033 per time units, V_M2 = 0.0049 millimolar per time units, n = 2, k_2 = 1 millimolar, V_M3 = 0.3224 millimolar per time units, w = 4, k_a = 0.9 millimolar, m = 4, k_r = 2 millimolar, o = 4, k_p = 0.65 millimolar, k_f = 5.85e-05 per time units, K = 0.0006435 per time units, beta = 0.000975 millimolar per time units, eta = 0.0389 per time units, V_M4 = 0.0004875 millimolar per time units, k_4 = 0.5 millimolar, u = 4, P_MV = 0.0325 millimolar per time units, k_v = -68 voltage units, r = 5
  V_in = V_0 + V_1 * IP_3
  V_2 = V_M2 * Ca_c^n / (k_2^n + Ca_c^n)
  V_3 = V_M3 * Ca_c^w / (k_a^w + Ca_c^w) * Ca_s^m / (k_r^m + Ca_s^m) * IP_3^o / (k_p^o + IP_3^o)
  d(IP_3)/dtime = Cor * (beta - eta * IP_3 - V_M4 * IP_3^u / (k_4^u + IP_3^u) + P_MV * (1 - V_m^r / (k_v^r + V_m^r)))
  d(Ca_s)/dtime = Cor * (V_2 - V_3 - k_f * Ca_s)
  d(Ca_c)/dtime = Cor * (V_in - V_2 + V_3 + k_f * Ca_s - K * Ca_c)